Possible Homo sapiens genes, matched automatically to the figure's text: CXCL16, SP1, BAS, TLR5, TLR4, TLR2, GSDME, IL12A, CTNNB1, BAX

Caption: The mechanisms of gut microbiome inhibiting the initiation of cancers. A. Modulation of immune homeostasis: (1) Microbiota-derived cyclic di-AMP activates STING-dependent type I IFN production, leading to activation of innate immunity (including monocytes, NK cells and DCs); (2) Clostridium species modified bile acids to signal liver sinusoidal endothelial cells to produce CXCL16, a chemokine that recruits NKT immune cells to perform antitumor surveillance in the liver. B. Inhibition of cancer related gene expression and oncogenic pathways: (1) Butyrate inhibits HDACs, inducing histone hyperacetylation to activate p21/WAF1 and drive G1 arrest; (2) Butyrate activates WAF1 via Sp1 sites (p53-independently), halting cell cycle and tumor proliferation; (3) SCFAs activate GPCRs, such as FFAR3/2 and GPR109A, in gut/immune cells, leading to beneficial effects on cancer prevention. C. Inflammation reduction: Hypoacylated LPS derived from intestinal Prevotella exhibits weak TLR4 excitability and induces inflammatory tolerance in intestinal epithelial cells, thereby inhibiting the onset of CRC. D. Inhibition of cell proliferation and induction of apoptosis: (1) Clostridiales produced TMAO induced GSDME-mediated pyroptosis in tumor cells by activating the endoplasmic reticulum stress kinase PERK and thus enhanced CD8+ T cell-mediated antitumor immunity in TNBC. (2) Butyrate induces apoptosis (Bax and Bcl-2) and activates MAPK signaling to suppress proliferation/migration via endocan regulation, inhibiting cancer progression; (3) Certain SCFAs, such as PUFAs, inhibit hepatocellular carcinoma (HCC) growth by blocking β-catenin and cyclooxygenase-2 (COX-2); (4) SCFAs reduce cell viability and induce apoptosis in HCC cell lines through activation of GSK-3β, leading to β-catenin degradation. (E) Direct anti-tumor effects: (1) Firmicutes convert bile acids to lithocholic acid (LCA), which suppresses gallbladder cancer (GBC) by targeting GLS-glutamine metabolism to trigger ferroptosis; (2) Butyrate (Roseburia intestinalis) binds TLR5 on CD8+ T cells, activating NF-κB to boost activity; (3) Lactobacillus plantarum L168 and indole-3-lactic acid enhance IL12a production in dendritic cells via H3K27ac enrichment at IL12a enhancers, priming CD8+ T cell immunity to suppress tumor growth. (4) Clostridium butyricum inhibits the Wnt/β-catenin pathway, reshapes gut microbiota, elevates SCFAs, and activates GPR43/109A to suppress colorectal tumorigenesis
Paper: Role of gut microbiome in suppression of cancers. Yao Xu, et al. Gut Microbes. 2025 Apr 20;17(1). PMC12013426, F1
Pathway figure: Mechanisms of gut microbiome inhibiting the initiation of cancers
